Koduru2022 - Lactobacillus plantarum JDM1 (BioModels MODEL2210190007): Alternate carbon metabolism
Organism: Lactiplantibacillus plantarum JDM1
65 reactions and 73 genes.

1. N-acetylglucosamine kinase, EC 2.7.1.59
   N-Acetyl-D-glucosamine + ATP -> N-Acetyl-D-glucosamine 6-phosphate + ADP + H+  (cytosol)
   Genes: COBRAProtein29

2. N-acetylglucosamine-6-phosphate deacetylase, EC 3.5.1.25
   N-Acetyl-D-glucosamine 6-phosphate + H2O -> Acetate + D-Glucosamine 6-phosphate  (cytosol)
   Genes: COBRAProtein74

3. glucosamine-6-phosphate deaminase, EC 3.5.99.6
   D-Glucosamine 6-phosphate + H2O -> D-Fructose 6-phosphate + Ammonium  (cytosol)
   Genes: COBRAProtein287

4. glutamine-fructose-6-phosphate transaminase, EC 2.6.1.16
   D-Fructose 6-phosphate + L-Glutamine -> D-Glucosamine 6-phosphate + L-Glutamate  (cytosol)
   Genes: COBRAProtein311 or COBRAProtein312 or COBRAProtein310

5. phosphoglucosamine mutase, EC 5.4.2.10
   D-Glucosamine 1-phosphate <-> D-Glucosamine 6-phosphate  (cytosol)
   Genes: COBRAProtein547

6. methionyl aminopeptidase, EC 3.4.11.18
   Gly glu L + H2O <-> L-Glutamate + Glycine  (cytosol)
   Genes: COBRAProtein472

7. methionyl aminopeptidase, EC 3.4.11.18
   Gly asp L + H2O <-> L-Aspartate + Glycine  (cytosol)
   Genes: COBRAProtein472

8. mannitol-1-phosphate 5-dehydrogenase, EC 1.1.1.17
   D-Mannitol 1-phosphate + NAD+ <-> D-Fructose 6-phosphate + H+ + NADH  (cytosol)
   Genes: COBRAProtein440

9. mannose-6-phosphate isomerase, EC 5.3.1.8
   D-Mannose 6-phosphate <-> D-Fructose 6-phosphate  (cytosol)
   Genes: COBRAProtein463

10. sorbitol-6-phosphate dehydrogenase, EC 1.1.1.140
   NAD+ + D-Sorbitol 6-phosphate <-> D-Fructose 6-phosphate + H+ + NADH  (cytosol)
   Genes: COBRAProtein667

11. N-acetylmuramate 6-phosphate hydrolase, EC 4.2.1.126
   N-acetylmuramate 6-phosphate + H2O -> N-Acetyl-D-glucosamine 6-phosphate + D-Lactate  (cytosol)
   Genes: COBRAProtein40 or COBRAProtein39

12. N-Acetylneuraminate lyase, EC 4.1.3.3
   N-Acetylneuraminate -> N-Acetyl-D-mannosamine + Pyruvate  (cytosol)
   Genes: COBRAProtein45

13. N-acetyl-D-mannosamine kinase, EC 2.7.1.60
   N-Acetyl-D-mannosamine + ATP -> N-Acetyl-D-mannosamine 6-phosphate + ADP + H+  (cytosol)
   Genes: COBRAProtein92

14. N-acetylmannosamine 6-phoshpate epimerase, EC 5.1.3.9
   N-Acetyl-D-mannosamine 6-phosphate -> N-Acetyl-D-glucosamine 6-phosphate  (cytosol)
   Genes: COBRAProtein91

15. N-acetylmuramoyl-L-alanine amidase, EC 3.5.1.28
   N-Acetyl-D-muramoyl-L-alanine + H2O -> N-Acetyl-D-muramoate + L-Alanine  (cytosol)
   Genes: COBRAProtein90

16. L-arabinose isomerase, EC 5.3.1.4
   L-Arabinose <-> L-Ribulose  (cytosol)
   Genes: COBRAProtein100

17. Dihydroxyacetone phosphotransferase, EC 2.7.1.121
   Dihydroxyacetone + Phosphoenolpyruvate -> Dihydroxyacetone phosphate + Pyruvate  (cytosol)
   Genes: (COBRAProtein213 and COBRAProtein215 and COBRAProtein216 and COBRAProtein23 and COBRAProtein24) or (COBRAProtein214 and COBRAProtein215 and COBRAProtein216 and COBRAProtein23 and COBRAProtein24)

18. D Fructose 1 phosphate D glyceraldehyde 3 phosphate lyase, EC 4.1.2.13
   D-Fructose 1-phosphate <-> Dihydroxyacetone phosphate + D-Glyceraldehyde  (cytosol)
   Genes: COBRAProtein256 or COBRAProtein781

19. L xylulose 1 phosphate glycolaldehyde lyase glycerone phosphate forming, EC 4.1.2.19
   Xylulose 1-phosphate <-> Dihydroxyacetone phosphate + Glycolaldehyde + 3 H+  (cytosol)
   Genes: COBRAProtein595

20. glucosamine-1-phosphate N-acetyltransferase, EC 2.3.1.157
   Acetyl-CoA + D-Glucosamine 1-phosphate -> N-Acetyl-D-glucosamine 1-phosphate + CoA + H+  (cytosol)
   Genes: COBRAProtein281

21. UDP-N-acetylglucosamine diphosphorylase, EC 2.7.7.23
   N-Acetyl-D-glucosamine 1-phosphate + H+ + UTP -> Diphosphate + UDP-N-acetyl-D-glucosamine  (cytosol)
   Genes: COBRAProtein281

22. UDP-N-acetylglucosamine 2-epimerase, EC 5.1.3.14
   UDP-N-acetyl-D-glucosamine <-> UDP-N-acetyl-D-mannosamine  (cytosol)
   Genes: COBRAProtein720 or COBRAProtein721

23. UDP N acetyl D glucosamine 4 epimerase, EC 5.1.3.7
   UDP-N-acetyl-D-glucosamine <-> UDP-N-acetyl-D-galactosamine  (cytosol)
   Genes: COBRAProtein733

24. lactase, EC 3.2.1.23
   H2O + Lactose -> D-Galactose + D-Glucose  (cytosol)
   Genes: (COBRAProtein422 and COBRAProtein423) or COBRAProtein424

25. aldose 1-epimerase, EC 5.1.3.3
   D-Galactose <-> alpha-D galactose  (cytosol)
   Genes: COBRAProtein293 or COBRAProtein295 or COBRAProtein292 or COBRAProtein294

26. galactokinase, EC 2.7.1.6
   alpha-D galactose + ATP -> ADP + alpha-D-Galactose 1-phosphate + H+  (cytosol)
   Genes: COBRAProtein291

27. galactose-1-phosphate uridylyltransferase, EC 2.7.7.10
   alpha-D-Galactose 1-phosphate + UTP -> Diphosphate + UDPgalactose  (cytosol)
   Genes: COBRAProtein297 Closed in the default model.

28. UDPglucose 4-epimerase, EC 5.1.3.2
   UDPglucose <-> UDPgalactose  (cytosol)
   Genes: COBRAProtein732 or COBRAProtein733

29. UDPgalactopyranose mutase, EC 5.4.99.9
   UDPgalactose -> UDP-D-galacto-1,4-furanose  (cytosol)
   Genes: COBRAProtein735 or COBRAProtein734

30. UDPglucose--hexose-1-phosphate uridylyltransferase, EC 2.7.7.12
   alpha-D-Galactose 1-phosphate + UDPglucose <-> D-Glucose 1-phosphate + UDPgalactose  (cytosol)
   Genes: COBRAProtein297

31. UTP-glucose-1-phosphate uridylyltransferase, EC 2.7.7.9
   D-Glucose 1-phosphate + H+ + UTP <-> Diphosphate + UDPglucose  (cytosol)
   Genes: COBRAProtein304

32. maltose O-acetyltransferase, EC 2.3.1.79
   Acetyl-CoA + Maltose -> Acetyl-maltose + CoA  (cytosol)
   Genes: COBRAProtein460 or COBRAProtein461 or COBRAProtein462

33. phosphomannomutase, EC 5.4.2.8
   D-Mannose 1-phosphate <-> D-Mannose 6-phosphate  (cytosol)
   Genes: COBRAProtein581

34. Raffinose galactohydrolase, EC 3.2.1.22
   H2O + Raffinose -> D-Galactose + Sucrose  (cytosol)
   Genes: COBRAProtein296

35. L-ribulose-phosphate 4-epimerase, EC 5.1.3.4
   L-Ribulose 5-phosphate <-> D-Xylulose 5-phosphate  (cytosol)
   Genes: COBRAProtein652

36. L-iditol 2-dehydrogenase, EC 1.1.1.14
   L-Iditol + NAD+ <-> H+ + NADH + L-Sorbose  (cytosol)
   Genes: COBRAProtein132

37. D-sorbitol dehydrogenase, EC 1.1.1.14
   NAD+ + D-Sorbitol -> D-Fructose + H+ + NADH  (cytosol)
   Genes: COBRAProtein132

38. Mannitol dehydrogenase, EC 1.1.1.67
   D-Fructose + H+ + NADH -> D-Mannitol + NAD+  (cytosol)
   Genes: COBRAProtein132

39. L-sorbitol dehydrogenase (L-sorbose-producing), EC 1.1.1.14
   NAD+ + L-Sorbitol -> H+ + NADH + L-Sorbose  (cytosol)
   Genes: COBRAProtein132

40. UDP-N-acetylenolpyruvoylglucosamine reductase, EC 1.1.1.158
   H+ + NADPH + UDP-N-acetyl-3-O-(1-carboxyvinyl)-D-glucosamine -> NADP+ + UDP-N-acetylmuramate  (cytosol)
   Genes: COBRAProtein727

41. alpha-xylosidase YicI, EC 3.2.1.177
   H2O + xyloside -> D-Xylose  (cytosol)
   Genes: COBRAProtein453

42. xylose isomerase, EC 5.3.1.5
   D-Xylose <-> D-Xylulose  (cytosol)
   Genes: COBRAProtein289

43. xylulokinase, EC 2.7.1.17
   ATP + D-Xylulose -> ADP + H+ + D-Xylulose 5-phosphate  (cytosol)
   Genes: COBRAProtein357

44. L Arabitol NADP 1 oxidoreductase, EC 1.1.1.21
   L-Arabinose + H+ + NADPH <-> L Arabinitol + NADP+  (cytosol)
   Genes: COBRAProtein770

45. Dihydroxyacetone kinase, EC 2.7.1.29
   ATP + Dihydroxyacetone -> ADP + Dihydroxyacetone phosphate + 2 H+  (cytosol)
   Genes: COBRAProtein778

46. 2-deoxy-D-gluconate 3-dehydrogenase, EC 1.1.1.125
   2-Deoxy-D-gluconate + NAD+ -> 3-Dehydro-2-deoxy-D-gluconate + H+ + NADH  (cytosol)
   Genes: COBRAProtein779

47. 2,5-didehydrogluconate reductase, EC 1.1.1.274
   2,5-diketo-D-gluconate + H+ + NADPH -> 2-Dehydro-L-gulonate + NADP+  (cytosol)
   Genes: COBRAProtein780

48. Galactitol 1 phosphate NAD oxidoreductase, EC 1.1.1.251
   Galactitol 1-phosphate + NAD+ <-> H+ + NADH + D Tagatose 6 phosphate  (cytosol)
   Genes: COBRAProtein132

49. Phosphofructokinase, EC 2.7.1.11
   ATP + D Tagatose 6 phosphate -> ADP + H+ + D Tagatose 1 6 biphosphate  (cytosol)
   Genes: COBRAProtein542

50. R05549, EC 3.2.1.22
   H2O + Mannotriose (beta-1,4) -> D-Galactose + 11 H+ + Melibiose  (cytosol)
   Genes: COBRAProtein296

51. a-galactosidase (melibiose), EC 3.2.1.22
   H2O + Melibiose -> D-Galactose + D-Glucose  (cytosol)
   Genes: COBRAProtein296

52. Epimelibiose galactohydrolase, EC 3.2.1.22
   Epimelibiose + H2O -> D-Galactose + D-Mannose  (cytosol)
   Genes: COBRAProtein296

53. 1-alpha-D-Galactosyl-myo-inositol galactohydrolase, EC 3.2.1.22
   1 alpha D Galactosyl myo inositol + H2O -> D-Galactose + myo-Inositol  (cytosol)
   Genes: COBRAProtein296

54. inositol 2-dehydrogenase, EC 1.1.1.18
   myo-Inositol + NAD+ -> 2-Inosose + H+ + NADH  (cytosol)
   Genes: COBRAProtein416 or COBRAProtein418 or COBRAProtein419 or COBRAProtein417

55. Galactosylglycerol galactohydrolase, EC 3.2.1.22
   Galactosylglycerol + H2O -> D-Galactose + Glycerol  (cytosol)
   Genes: COBRAProtein296

56. D-ribulokinase, EC 2.7.1.47
   ATP + D-Ribulose <-> ADP + H+ + D-Ribulose 5-phosphate  (cytosol)
   Genes: COBRAProtein651

57. chitinase, extracellular, EC 3.2.1.14
   chtn + 2 H2O -> 3 N-Acetyl-D-glucosamine  (cytosol)
   Genes: COBRAProtein831 or COBRAProtein832

58. 2-Deoxy-5-keto-D-gluconate 6-phosphate aldolase, EC 4.1.2.29
   2-Deoxy-5-keto-D-gluconic acid 6-phosphate -> Dihydroxyacetone phosphate + Malonate semialdehyde  (cytosol)
   Genes: COBRAProtein834

59. 2-dehydro-3-deoxygluconokinase, EC 2.7.1.178, 2.7.1.58
   2-Dehydro-3-deoxy-D-galactonate + ATP -> 2-Dehydro-3-deoxy-D-galactonate 6-phosphate + ADP + H+  (cytosol)
   Genes: COBRAProtein649

60. exo alfa-1,4-glucosidase or trehalase, EC 3.2.1.28
   H2O + Trehalose -> 2 D-Glucose  (cytosol)
   Genes: COBRAProtein839

61. Arbutin 6-phosphate glucohydrolase, EC 3.2.1.86
   Arbutin 6-phosphate + H2O -> D-Glucose 6-phosphate + hqn  (cytosol)
   Genes: COBRAProtein560

62. Inositol transport in via proton symport
   H+ + inost -> H+ + myo-Inositol  (cytosol)
   Genes: COBRAProtein659

63. Maltose transport via PEP:Pyr PTS
   Maltose + Phosphoenolpyruvate -> malt6p + Pyruvate  (cytosol)
   Genes: COBRAProtein24

64. Maltose 6  phosphate glucosidase, EC 3.2.1.122
   H2O + malt6p -> D-Glucose 6-phosphate + D-Glucose  (cytosol)
   Genes: COBRAProtein842

65. Salicin 6 phosphate glucohydrolase, EC 3.2.1.86
   H2O + salcn6p -> 2hxmp + D-Glucose 6-phosphate  (cytosol)
   Genes: COBRAProtein560